Possible Homo sapiens genes, matched automatically to the figure's text: PAM, LRIT1, SHCBP1, STS, TALDO1, LRSAM1

Caption: Biosynthetic pathway of stilbenes; phenylalanine ammonia-lyase (PAL) and tyrosine ammonia-lyase (TAL); cinnamate 4-hydroxylase (C4H), coumarate CoA ligase (4-CL), stilbene synthase (STS), HpaBC
Paper: Stilbenes Against Alzheimer’s Disease: A Comprehensive Review of Preclinical Studies of Natural and Synthetic Compounds Combined with the Contributions of Developed Nanodrug Delivery Systems. Esra Küpeli Akkol, et al. Molecules. 2025 May;30(9). PMC12073496, F7
Pathway figure: Stilbenes Against Alzheimer’s Disease: A Comprehensive Review of Preclinical Studies of Natural and Synthetic Compounds Combined with the Contributions of Developed Nanodrug Delivery Systems
